Regulator: IRAK2 (interleukin 1 receptor associated kinase 2)
Species: Homo sapiens
Database: CollecTRI2
Regulator class: candidate transcription cofactor
Content: signed links from curated resources and from text mining of abstracts (ExTRI2); counts in brackets are statements of an increase or a decrease

Activated targets (12):
- IL1B (interleukin 1 beta): ExTRI2; PMID 12906710
- MKNK1 (MAPK interacting serine/threonine kinase 1): ExTRI2; PMID 21291324
- IL6 (interleukin 6): ExTRI2 (2 up, 1 down); PMID 36768848, 24662294
- TNF (tumor necrosis factor): ExTRI2; PMID 21606490
- PKD1 (polycystin 1, transient receptor potential channel interacting): ExTRI2; PMID 22928050
- SOD2 (superoxide dismutase 2): ExTRI2; PMID 33558048
- CCND1 (cyclin D1): ExTRI2; PMID 36768848
- CRH (corticotropin releasing hormone): ExTRI2 (2 up, 0 down); PMID 19615077
- IRAK3 (interleukin 1 receptor associated kinase 3): ExTRI2; PMID 22928050
- EIF4E (eukaryotic translation initiation factor 4E): ExTRI2; PMID 21291324
- ICAM1 (intercellular adhesion molecule 1): ExTRI2 (3 up, 0 down); PMID 10565567
- DDIT3 (DNA damage inducible transcript 3): ExTRI2; PMID 23724040

Targets with no sign in the literature, given a positive sign by the database's default rules (4):
- CCL2 (C-C motif chemokine ligand 2): ExTRI2; PMID 32736014
- CFD (complement factor D): ExTRI2; PMID 38072993
- SMURF1 (SMAD specific E3 ubiquitin protein ligase 1): ExTRI2; PMID 29753111
- IRAK1 (interleukin 1 receptor associated kinase 1): ExTRI2; PMID 22928050
